# CcpA regulon

Organism: Streptococcus pyogenes HSC5
Source: CollecTF

Activated targets (1):
- L897_08645: site TGAGAACGGTCCCA at NC_021807.1:1682037-1682050, Consensus search, DNA affinity purification, qRT-PCR [RNA], PMID 19841076

Repressed targets (2):
- L897_01860: site TGTAAGCGCTAACA at NC_021807.1:338115-338128, Consensus search, DNA affinity purification, MALDI-TOF Mass Spectrometry, qRT-PCR [RNA], PMID 19841076
- L897_04845: site TGATAACGTTATAA at NC_021807.1:949224-949237, Consensus search, qRT-PCR [RNA], PMID 19841076

Regulator gene: A0A0C6FYN7
